Organism: Homo sapiens
Source: CollecTRI2
Regulator class: candidate transcription cofactor
Content: signed links from curated resources and from text mining of abstracts (ExTRI2); counts in brackets are statements of an increase or a decrease

Activated targets (12):
- AKT1 (AKT serine/threonine kinase 1): ExTRI2 (2 up, 0 down); PMID 30697074
- AURKA (aurora kinase A): ExTRI2; PMID 33117697
- CDK2 (cyclin dependent kinase 2): ExTRI2; PMID 23594796
- CDKN1B (cyclin dependent kinase inhibitor 1B): ExTRI2 (2 up, 0 down); PMID 23594796, 24811221
- DCTN6 (dynactin subunit 6): ExTRI2 (2 up, 0 down); PMID 23594796
- FUBP1 (far upstream element binding protein 1): ExTRI2; PMID 24824848
- HNRNPA1 (heterogeneous nuclear ribonucleoprotein A1): ExTRI2; PMID 28978087
- IMMT (inner membrane mitochondrial protein): ExTRI2; PMID 23594796
- MTOR (mechanistic target of rapamycin kinase): ExTRI2; PMID 30697074
- TERT (telomerase reverse transcriptase): ExTRI2 (4 up, 0 down); PMID 33061812
- XRCC5 (X-ray repair cross complementing 5): ExTRI2 (3 up, 0 down); PMID 24811221, 26241176
- XRCC6 (X-ray repair cross complementing 6): ExTRI2; PMID 24811221

Repressed targets (7):
- ATM (ATM serine/threonine kinase): ExTRI2; PMID 26732650
- CDC25C (cell division cycle 25C): ExTRI2; PMID 37682709
- CRMP1 (collapsin response mediator protein 1): ExTRI2; PMID 35417690
- DVL1 (dishevelled segment polarity protein 1): ExTRI2; PMID 36932454
- MYC (MYC proto-oncogene, bHLH transcription factor): ExTRI2 (5 up, 26 down); PMID 10882074, 24764668, 37253421, 30980774, 25588744, 16452196, 27756887, 19273283 and 15 more
- NOTCH1 (notch receptor 1): ExTRI2; PMID 25671302
- PTEN (phosphatase and tensin homolog): ExTRI2 (1 up, 2 down); PMID 30697074

Targets with no sign in the literature, given a positive sign by the database's default rules (4):
- CDK9 (cyclin dependent kinase 9): ExTRI2; PMID 34582091
- EGFR (epidermal growth factor receptor): ExTRI2; PMID 36335869
- STUB1 (STIP1 homology and U-box containing protein 1): ExTRI2; PMID 36335869
- TFDP1 (transcription factor Dp-1): ExTRI2; PMID 24824848

Regulator: PUF60 (poly(U) binding splicing factor 60)
